The General Secretory Pathway (Sec) Family (TC 3.A.5) (part 2 of 2)

Transporter Classification Database family. Class 3: Primary Active Transporters; subclass 3.A: P-P-bond-hydrolysis-driven transporters. Superfamily: Ankyrin Repeat Domain-containing (Ank) Superfamily. 21 transport systems.

3.A.5.8.1  The general secretory pathway (Sec-SRP) complex. The Yet1 and Yet3 proteins interact directly with the Sec translocon (Wilson & Barlowe et al., 2010). The Sss1/Sec61γ protein (80aas) has two domains. The cytosolic domain is required for Sec61p interaction while the transmembrane clamp domain is required to complete activation of the translocon after precursor targeting to Sec61p (Wilkinson et al., 2010). However, the apolar surfrace area determines the efficiency of translocon-mediated membrane-protein integration into the endoplasmic reticulum (Öjemalm et al., 2011). The essential Sec62, Sec63 and non-essential Sec66 and Sec72 proteins may comprise an SRP-independent tetrameric translocon enlisting the lumenal chaperone, BiP/Kar2 to ""ratchet"" its substrates into the ER (Feldheim and Schekman 1994; Ast et al. 2013). Cytosolic segments of the Sec61 complex important for promoting the structural transition between the closed and open conformations of the complex have been identified (Mandon et al. 2018). Positively charged residues in multiple cytosolic segments, as well as bulky hydrophobic residues in the L6/7-TMS7 junction may be required for cotranslational translocation or integration of membrane proteins by the Sec61 complex (Mandon et al. 2018). The structure of the yeast post-translational Sec complex (Sec61-Sec63-Sec71-Sec72) by cryo-EM shows that Sec63 tightly associates with Sec61 through interactions in cytosolic, transmembrane, and ER-luminal domains, prying open Sec61's lateral gate and translocation pore, and thus activating the channel for substrate engagement. Sec63 optimally positions binding sites for cytosolic and luminal chaperones in the complex to enable efficient polypeptide translocation (Itskanov and Park 2019). Further, post-translational translocation is mediated by the association of the Sec61 channel with the membrane protein complex, the Sec62-Sec63 complex, and substrates move through the channel by the luminal BiP ATPase. Wu et al. 2019 determined the cryoEM structure of the S. cerevisiae Sec complex, consisting of the Sec61 channel and the Sec62, Sec63, Sec71 and Sec72 proteins. Sec63 causes wide opening of the lateral gate of the Sec61 channel, priming it for the passage of low-hydrophobicity signal sequences into the lipid phase, without displacing the channel's plug domain. Lateral channel opening is triggered by Sec63 interacting both with cytosolic loops in the C-terminal half of Sec61 and transmembrane segments in the N-terminal half of the Sec61 channel. The cytosolic Brl domain of Sec63 blocks ribosome binding to the channel and recruits Sec71 and Sec72, positioning them for the capture of polypeptides associated with cytosolic Hsp70. The structure thus shows how the Sec61 channel is activated for post-translational protein translocation (Wu et al. 2019). Multiple proteins that are normally upregulated in conditions similar to those encountered during infection, including several needed for cryptococcal virulence, are no longer increased. Sbh1 thereby regulates the ability of important fungal pathogens to cause disease (Santiago-Tirado et al. 2023).
  Example: Sec (IISP) translocase of Saccharomyces cerevisiae Sec61α Sec61β1 (like SecG of E. coli) Sec61β2 (like SecG of E. coli) Sec61γ (SSS1p) SRP54 SRP receptor, α-chain SRP receptor, β-chain Sec72 Sec62 Sec63 (NPL1) Sec66 (HSS1) Yet1 (C8ZCA7) Yet3 (C8Z4J7) [Yeast]
  Substrates: protein
  Proteins: SEC63 (P14906) - Protein translocation protein SEC63 - Saccharomyces cerevisiae (strain ATCC 204508 / S288c) (Baker's yeast) - 2 TMS - Endoplasmic reticulum membrane / Multi-pass membrane protein; SEC61 (P32915) - Protein transport protein SEC61 - Saccharomyces cerevisiae (strain ATCC 204508 / S288c) (Baker's yeast) - 12 TMS - Endoplasmic reticulum membrane / Multi-pass membrane protein; SRP101 (P32916) - Signal recognition particle receptor subunit alpha homolog - Saccharomyces cerevisiae (strain ATCC 204508 / S288c) (Baker's yeast) - Endoplasmic reticulum membrane / Peripheral membrane protein / Cytoplasmic side; SEC66 (P33754) - Translocation protein SEC66 - Saccharomyces cerevisiae (strain ATCC 204508 / S288c) (Baker's yeast) - 1 TMS - Endoplasmic reticulum membrane / Single-pass type II membrane protein; SSS1 (P35179) - Protein transport protein SSS1 - Saccharomyces cerevisiae (strain ATCC 204508 / S288c) (Baker's yeast) - 1 TMS - Endoplasmic reticulum membrane / Single-pass membrane protein; SRP102 (P36057) - Signal recognition particle receptor subunit beta - Saccharomyces cerevisiae (strain ATCC 204508 / S288c) (Baker's yeast) - 1 TMS; SEC72 (P39742) - Translocation protein SEC72 - Saccharomyces cerevisiae (strain ATCC 204508 / S288c) (Baker's yeast) - Cytoplasm; SBH1 (P52870) - Protein transport protein SBH1 - Saccharomyces cerevisiae (strain ATCC 204508 / S288c) (Baker's yeast) - 1 TMS - Endoplasmic reticulum membrane / Single-pass membrane protein; SBH2 (P52871) - Protein transport protein SBH2 - Saccharomyces cerevisiae (strain ATCC 204508 / S288c) (Baker's yeast) - 1 TMS - Endoplasmic reticulum membrane / Single-pass membrane protein; C8ZCA7 - Yet1p - Saccharomyces cerevisiae (strain Lalvin EC1118 / Prise de mousse) (Baker's yeast) - 3 TMS; C8Z4J7 - Yet3p - Saccharomyces cerevisiae (strain Lalvin EC1118 / Prise de mousse) (Baker's yeast) - 3 TMS
  Structures: 2WW9, 2WWA, 1NRJ, 2GED, 6N3Q, 6ND1
  PMIDs: 1550957, 9169871, 8810333, 8929540, 9160745, 10611978, 10775273, 14562106, 14617809, 15831493, 15631991, 16847258, 8740416, 9169868, 17322287, 8612571, 8223425, 9169867, 14562095, 1327299, 9679135, 18407956, 12654246, 8051213, 8441423, 8455603, 8253836, 2000150, 7758110, 12518317, 2556404, 9153759, 9169874, 1620130, 8514125, 11226176, 15671059, 17330950, 17287358, 8257795, 8257794, 8212898, 7813418, 8091859, 8196765, 19805302
  Pfam: PF10559, PF00344, PF03911, PF00584, PF00448, PF02881, PF09201, PF00226, PF02889, PF09802, PF09439, PF05529

3.A.5.9.1  Sec-SRP translocase complex. The BAP29 and BAP31 (also called BCAP31) proteins interact directly with the Sec translocon (Wilson & Barlowe et al., 2010). SRP68 and SRP72 form a complex with SRP RNA and SRP19. The SRP68 binding site for the RNA is a tetratricopeptide-like module that bends the RNA and inserts an arginine-rich helix into the major groove to open the conserved 5f RNA loop and remodel the RNA for protein translocation (Grotwinkel et al. 2014). Sec31 (Sec 31L1; HSPC334; HSPC275) is an outer cage component of the coat protein complex II (COPII) machinery which is recruited to specialized regions of the ER, called ER exit sites (ERES), where it plays a central role in the early secretory pathway. Sec31 also interacts with ALG-2 (Programed cell death protein 6 (PDCD6)) and annexin A11 (AnxA11) (Shibata et al. 2015). The Sec61 translocon mediates poorly efficient membrane insertion of Arg-containing TMSs, but a combination of arginine snorkeling, bilayer deformation, and peptide tilting is sufficient to lower the penalty of Arg insertion to an extent that a hydrophobic TMS with a central Arg residue readily inserts into a membrane (Ulmschneider et al. 2017). Mycolactone is a bacterium-derived macrolide that blocks the biogenesis of a large array of secretory and integral transmembrane proteins through potent inhibition of the Sec61 translocon (Morel et al. 2018). The Sec61α subunit possesses an opening between TMS2b and TMS7, the lateral gate, that is the exit for signal sequences and TMSs of translocating polypeptides to the lipid bilayer (Kida and Sakaguchi 2018). BCAP31 (BAP31; 246 aas and 3 N-terminal TMSs) is an ER chaparone that plays a role in the export of secreted proteins in the ER as well as the recognition of abnormally folded protein for targeting to the ER associated-degradation (ERAD) pathway (Wakana et al. 2008). It also serves as a cargo receptor for the export of transmembrane proteins (Annaert et al. 1997). Sec61 is the target of the cytotoxic plant-derived compound, ipomoeassin F (see TC family 8.C.10).Two accessory proteins of the Sec system are TRAP1 (of humans) and TRAM1 (of mice) (Shao 2023). The endoplasmic reticulum (ER) is a major site for protein synthesis, folding, and maturation in eukaryotic cells, responsible for production of secretory proteins and most integral membrane proteins. The universally conserved protein-conducting channel Sec61 complex mediates core steps in these processes by translocating hydrophilic polypeptide segments of client proteins across the ER membrane and integrating hydrophobic transmembrane segments into the membrane. The Sec61 complex associates with several other molecular machines and enzymes to enable substrate engagement with the channel and coordination of protein translocation with translation, protein folding, and/or post-translational modifications. Cryo-EM and functional studies have advanced our mechanistic understanding of Sec61-dependent protein biogenesis at the ER. Itskanov and Park 2022 reviewed current models for how Sec61 performs its functions in coordination with partner complexes. The SEC62 gene plays a role in dermato-oncology (Linxweiler and Müller 2022). The dynamic ribosome-translocon complex, which resides at the ER membrane, produces most of the human proteome. It governs the synthesis, translocation, membrane insertion, N-glycosylation, folding and disulfide-bond formation of nascent proteins. Gemmer et al. 2023 identified a pre-translocation intermediate with eukaryotic elongation factor 1a (eEF1a) in an extended conformation, suggesting that eEF1a may remain associated with the ribosome after GTP hydrolysis during proofreading. At the ER membrane, distinct polysomes bind to different ER translocons specialized in the synthesis of proteins with signal peptides or multipass TMSs with the translocon-associated protein complex (TRAP) present in both. The near-complete atomic model of the most abundant ER translocon variant, comprising the protein-conducting channel SEC61, TRAP and the oligosaccharyltransferase complex A (OSTA) revealed specific interactions of TRAP with other translocon components. Stoichiometric and sub-stoichiometric cofactors associated with OSTA were determined (Gemmer et al. 2023). Mycolactone B (not A) is an exotoxin produced by Mycobacterium ulcerans that causes the tropical skin disease, Buruli ulcer (Nguyen et al. 2023). This toxin inhibits the Sec61 translocon in the endoplasmic reticulum (ER), preventing the host cell from producing many secretory and transmembrane proteins. This results in cytotoxic and immunomodulatory effects. Isomer B's unique cytotoxicity is a consequence of both increased localization to the ER membrane and direct channel-locking association with the Sec61 translocon (Nguyen et al. 2023). To elucidate redundancies in the components for the targeting of membrane proteins to the endoplasmic reticulum (ER) and/or their insertion into the ER membrane under physiological conditions, Jung and Zimmermann 2023 analyzed different human cells by label-free quantitative mass spectrometry. The HeLa and HEK293 cells had been depleted of a certain component by siRNA or CRISPR/Cas9 treatment or were deficient patient fibroblasts and compared to the respective control cells by differential protein abundance analysis. In addition to clients of the SRP and Sec61 complex, the authors identified membrane protein clients of components of the TRC/GET, SND, and PEX3 pathways for ER targeting, and Sec62, Sec63, TRAM1, and TRAP as putative auxiliary components of the Sec61 complex (Jung and Zimmermann 2023). Most membrane proteins are synthesized on ER-bound ribosomes docked at the translocon. Sundaram et al. 2022 defined the composition, function and assembly of a translocon specialized for multipass membrane protein biogenesis. This 'multipass translocon' is distinguished by three components that selectively bind the ribosome-Sec61 complex during multipass protein synthesis: the GET- and EMC-like (GEL), protein associated with translocon (PAT) and back of Sec61 (BOS) complexes. Analysis of insertion intermediates revealed how features of the nascent chain trigger multipass translocon assembly. Reconstitution studies demonstrate a role for multipass translocon components in protein topogenesis, and cells lacking these components show reduced multipass protein stability, suggesting the mechanism by which nascent multipass proteins selectively recruit the multipass translocon to facilitate their biogenesis. They define the ER translocon as a dynamic assembly whose subunit composition adjusts co-translationally to accommodate the biosynthetic needs of its diverse range of substrates (Sundaram et al. 2022). Intrinsically disordered region-mediated condensation of IFN-inducible SCOTIN/SHISA-5 inhibits ER-to-Golgi vesicle transport (Kim et al. 2023). The authors propose that SCOTIN impedes the ER-to-Golgi transport through its ability to form biomolecular condensates at the ER membrane. Advances in cryo-EM and structure prediction for the ribosome-translocon complex have been summarized (Lewis et al. 2024). A transmembrane domain (TMD) in a looped configuration passes through the Sec61 lateral gate during membrane insertion; how a nascent chain can bind and constrain the conformation of ribosomal protein uL22; and how the translocon-associated protein (TRAP) complex can adjust its position during different stages of protein biogenesis. A large proportion of translocon complexes contains RAMP4 intercalated into Sec61's lateral gate, widening Sec61's central pore and contributing to its hydrophilic interior. These structures lead to mechanistic hypotheses for translocon function and highlight a remarkably plastic machinery whose conformations and composition adjust dynamically to its diverse range of substrates (Lewis et al. 2024).
  Example: Sec61-SRP translocase complex of Homo sapiens Sec61 Subcomplex Sec61α (isoform 1) (P61619) Sec61α (isoform 2) (Q9H953) Sec61β (P60468) Sec61γ (P60059) Sec62 (AAB51391) Sec63 (Q9UGP8) SRP Subcomplex SRP9 (Alu 9 kDa RNA binding protein) (P49458) SRP14 (Alu 14 kDa RNA binding protein) (P37108) SRP19 (S-domain 19 kDa RNA binding protein) (P09132) SRP54 (S-domain 54 kDa RNA binding protein) (P61011) SRP68 (S-domain 68 kDa RNA binding protein) (AAH20238) SRP72 (S-domain 72 kDa RNA binding protein) (O76094) Bap29 (Q9UHQ4) Bap31 (P51572) Sec31A (O94979) Alg2 (O75340) AnnexinA11 (P50995) TRAPA, translocon-associated protein, SSR1 or SsrA of 286aas and 2 TMSs near the N- and C-termini (P43307) TRAM1, translocating chain-associating membrane protein of 374 aas and 7 or 8 TMSs (Q91V04) [Animals]
  Substrates: protein polypeptide chain, protein
  Proteins: SRP72 (O76094) - Signal recognition particle subunit SRP72 - Homo sapiens (Human) - 1 TMS - Cytoplasm; SRP19 (P09132) - Signal recognition particle 19 kDa protein - Homo sapiens (Human) - Cytoplasm; SRP14 (P37108) - Signal recognition particle 14 kDa protein - Homo sapiens (Human) - 1 TMS - Cytoplasm; SRP9 (P49458) - Signal recognition particle 9 kDa protein - Homo sapiens (Human) - Cytoplasm; SEC61G (P60059) - Protein transport protein Sec61 subunit gamma - Homo sapiens (Human) - 1 TMS - Endoplasmic reticulum membrane / Single-pass membrane protein; SEC61B (P60468) - Protein transport protein Sec61 subunit beta - Homo sapiens (Human) - 1 TMS - Endoplasmic reticulum membrane / Single-pass membrane protein; SRP54 (P61011) - Signal recognition particle subunit SRP54 - Homo sapiens (Human) - Nucleus speckle; SEC61A1 (P61619) - Protein transport protein Sec61 subunit alpha isoform 1 - Homo sapiens (Human) - 12 TMS - Endoplasmic reticulum membrane / Multi-pass membrane protein; SEC61A2 (Q9H9S3) - Protein transport protein Sec61 subunit alpha isoform 2 - Homo sapiens (Human) - 10 TMS - Endoplasmic reticulum membrane / Multi-pass membrane protein; SEC63 (Q9UGP8) - Translocation protein SEC63 homolog - Homo sapiens (Human) - 3 TMS - Endoplasmic reticulum membrane / Multi-pass membrane protein; SRP68 (Q9UHB9) - Signal recognition particle subunit SRP68 - Homo sapiens (Human) - 1 TMS - Cytoplasm; BCAP29 (Q9UHQ4) - B-cell receptor-associated protein 29 - Homo sapiens (Human) - 3 TMS - Endoplasmic reticulum membrane / Multi-pass membrane protein; BCAP31 (P51572) - B-cell receptor-associated protein 31 - Homo sapiens (Human); SEC31A (O94979) - Protein transport protein Sec31A - Homo sapiens (Human) - Cytoplasm; PDCD6 (O75340) - Programmed cell death protein 6 - Homo sapiens (Human) - Nucleus membrane / Peripheral membrane protein; ANXA11 (P50995) - Annexin A11 - Homo sapiens (Human); SSR1 (P43307) - Translocon-associated protein subunit alpha - Homo sapiens (Human); Tram1 (Q91V04) - Translocating chain-associated membrane protein 1 - Mus musculus (Mouse)
  Structures: 1E8O, 1E8S, 1RY1, 1JID, 1MFQ, 2J37, 3KTV, 1QB2, 2ZN8, 2ZN9, 2ZND, 2ZNE, 2ZRS, 2ZRT, 3AAJ, 3AAK, 3WXA, 4P3E, 4UYJ, 4UYK, 4JZL, 4JZP, 4P3F, 4W7Y, 4W7Z, 4W80, 5AOX, 2wwb, 3jc2, 4cg5, 5a6u, 5GQQ, 5M72, 5M73, 5WRV, 5WRW, 6W6L, 5L3Q
  OMIM: 609213, 609214, 609215, 174050, 608648, 600707, 600708, 182175, 604857, 604858, 602122
  PMIDs: 14702039, 17974005, 8107851, 15164053, 15489334, 10799540, 16083285, 17081983, 17924679, 17287340, 18669648, 19413330, 19369195, 11042152, 10543453, 14574404, 15133510, 7730321, 19608861, 7542942, 8196634, 19054851, 16572171, 2460823, 11641499, 8722571, 9511762, 14729963, 10497032, 12244299, 10618370, 18083107, 18088087, 18691976, 19007248, 19690332, 10931946, 12853948, 7806238, 8706661, 8612576, 15772651, 9334338, 9396746, 10958671, 11917123, 15024066, 11992258
  Pfam: PF10559, PF00344, PF03911, PF00584, PF00226, PF02889, PF05486, PF02290, PF01922, PF00448, PF02881, PF02978, PF08492, PF00515, PF05529

3.A.5.9.2  Sec61α (3-D structure known) (Azad et al., 2011)
  Example: Sec61α of Penicillium ochrochloron (BAL40891) [Fungi]
  Substrates: protein polypeptide chain
  Protein: G9M9M7 - Sec61 alpha subunit - Penicillium ochrochloron - 10 TMS - Membrane / Multi-pass membrane protein

3.A.5.9.3  Uncharacterized protein HeimC3_14120 of 523 aas and 13 apparent TMSs.
  Example: UP of Candidatus Heimdallarchaea archaeon LC_3
  Protein: OLS25664 - OLS25664.1 hypothetical protein HeimC3_14120 - Candidatus Heimdallarchaeota archaeon LC_3 - 13 TMS

3.A.5.9.4  General secretory pathway proteins, Sec61α (Q8IDN6, 572 aas and ~12 TMSs), Sec61β (C0H4W6, 80 aas and 1 C-terminal TMS), Sec61γ (O96183, 81 aas and 1 C-terminal TMS), and Sec63 (Q8IEC8, 651 aas with 4 or 5 TMSs).
  Example: General protein secretory system of Plasmodium falciparum Sec61σ Sec61β Sec61γ Sec63
  Substrates: protein
  Proteins: SEC61A (Q8IDN6) - Protein transport protein SEC61 subunit alpha - Plasmodium falciparum; Sec61-gamma (O96183) - Secretory complex protein 61 gamma subunit - Plasmodium falciparum; SEC63 (Q8IEC8) - Translocation protein SEC63, putative - Plasmodium falciparum; SEC61B (C0H4W6) - Protein transport protein Sec61 subunit beta - Plasmodium falciparum

3.A.5.10.1  The GspB-specific secretory system (accessory Sec system for export of the 286 kDa cell wall-anchored platelet-binding adhesin, GspB) (Bensing and Sullam, 2002; Bensing et al., 2004; Takamatsu et al., 2004, 2005). These extra Sec systems are found in species of Streptococcus, Mycobacterium, and Listeria (Rigel and Braunstein, 2008). A region of approximately 20 residues from the amino-terminal end of mature GspB (the accessory Sec transport or AST domain) is essential, possibly as an α-helix, for SecA2/Y2-dependent transport. This AST domain may be essential, both for targeting to the SecA2/Y2 translocase, and for initiating translocation through the SecY2 channel (Bensing & Sullam et al., 2010). The functions of SecA2 have been reviewed (Bensing et al. 2013).
  Example: Accessory Sec system (SecA2, SecY2, Asp1, Asp2, Asp3, Asp4, Asp5) of Streptococcus gordonii SecA2 (AAK17001) SecY2 (AAK16997) Asp1 (AAK16998) Asp2 (AAK16999) Asp3 (AAK17000) Asp4 (AAY99443) Asp5 (AAY99444) [Low G+C Gram-positive bacteria]
  Proteins: secA2 (Q9AET6) - Protein translocase subunit SecA 2 - Streptococcus gordonii; asp3 (Q9AET7) - Accessory Sec system protein Asp3 - Streptococcus gordonii; asp2 (Q9AET8) - Accessory Sec system protein Asp2 - Streptococcus gordonii; asp1 (Q9AET9) - Accessory Sec system protein Asp1 - Streptococcus gordonii; secY2 (Q9AEU0) - Accessory Sec system protein translocase subunit SecY2 - Streptococcus gordonii
  Structures: 5VAE, 5VAF
  PMIDs: 12010500, 15049820, 15489421, 15901716
  Pfam: PF07517, PF01043, PF07516, PF00344, PF09318